# Zalunfiban (USAN)
KEGG drug D12051

[Properties]
  Formula: C16H18N8O2S
  Exact mass: 386.1273
  Mol weight: 386.43

[Efficacy]
  Platelet aggregation inhibitor, Glycoprotein IIb/IIIa receptor antagonist

[Targets]
  ITGA2B/ITGB3

[Pathways of the targets]
  Platelet activation (hsa04611)
  Hematopoietic cell lineage (hsa04640)

[Classification]
  Target-based classification of drugs > Cell surface molecules and ligands > Cell adhesion molecules: other families > Integrins > ITGA2B/ITGB3

[Comment]
  Treatment of ST segment elevated myocardial infarction
  Chemical structure group: DG03167

[Cross-references]
  CAS: 1448313-27-6
  PubChem: 497620464
